# NADPH-dependent 7-cyano-7-deazaguanine reductase (queF, PA2806); also called 7-cyano-7-carbaguanine reductase, NADPH-dependent nitrile oxidoreductase, PreQ(0) reductase

Organism: Pseudomonas aeruginosa PAO1
Location: Cytoplasm (Probable)
General function: Involved in oxidoreductase activity, acting on other nitrogenous compounds as donors, with NAD or NADP as acceptor
Specific function: Catalyzes the NADPH-dependent reduction of 7-cyano-7- deazaguanine (preQ0) to 7-aminomethyl-7-deazaguanine (preQ1)

## Metabolites
7-Aminomethyl-7-carbaguanine; 7-Cyano-7-carbaguanine; Hydrogen ion; NADP; NADPH; Queuine

## Gene Ontology
Component: cell part; cytoplasm; intracellular part
Function: catalytic activity; oxidoreductase activity; oxidoreductase activity, acting on other nitrogenous compounds as donors; oxidoreductase activity, acting on other nitrogenous compounds as donors, with NAD or NADP as acceptor
Process: cellular macromolecule metabolic process; macromolecule metabolic process; metabolic process; ncRNA metabolic process; oxidation reduction; queuosine biosynthetic process; RNA metabolic process; tRNA metabolic process; tRNA modification; tRNA processing